Organism: Homo sapiens

Regulation collected from pathway and interaction resources:
- SPOP (Speckle-type POZ protein) activates [this gene product] [ELM, HINT, HPRD, SIGNOR, SPIKE; PMID 19818708, 28805822, 12183056, 15897469, 16713569]
- BRCA1 (Breast cancer type 1 susceptibility protein) activates [this gene product] [HPRD, SIGNOR; PMID 12419249, 28564596]
- ATR (Serine/threonine-protein kinase ATR) acts on [this gene product] [SPIKE; PMID 18077418]
- CUL3+RBX1+SKP1 complex activates [this gene product] [SIGNOR; PMID 15897469]
- TRIM59 (Tripartite motif-containing protein 59) inhibits [this gene product] [SIGNOR; PMID 31488827]
- Ubiquitination at Lys123 by BRCA1 [SIGNOR; PMID 28564596]
- Binding partners, no direction known: ATF2 [DOMINO, SPIKE; PMID 17036053]; ERICH2 [HuRI, IntAct; PMID 25416956, 32296183]; PARP1 [BioGRID, HINT, HPRD; PMID 23473667, 17322296, 25417162, 35271311, 17158748]

Intercellular roles and location: ecm, intracellular, transmembrane

Target: MACROH2A1
Identifier: O75367
Protein name: Core histone macro-H2A.1